Data on one enzyme class from the literature (BRENDA)

Natural substrates and products:
- the membrane-bound phosphoglycerol transferase I transfers residues from membrane phosphatidylglycerol to nascent osmoregulated periplasmic glucan molecules. Phosphoglycerol transferase II is a soluble periplasmic form of phosphoglycerol transferase I, both activities, phosphoglycerol transferase I and II, are necessary to complete osmoregulated periplasmic glucan substitution; Escherichia coli [Lequette 2008]
- phosphatidylglycerol + membrane-derived oligosaccharide D-glucose -> sn-1,2-diacylglycerol + beta-D-glucoside-6-phosphoglycerol; Escherichia coli [Jackson 1983, Lanfroy 1993]
- phosphatidylglycerol + membrane-derived oligosaccharide D-glucose -> sn-1,2-diacylglycerol + beta-D-glucoside-6-phosphoglycerol (the enzyme belongs to the alkaline phosphatase enzymes superfamily, with conserved metal-binding residues); Escherichia coli [Galperin 2001]

Substrates and products:
- cyclic beta-glucans are also substrates. The synthesis of glycerophosphorylated cyclic beta-glucans is osmotically regulated. The enzyme activity is regulated at both the transcriptional and posttranslational levels; Sinorhizobium meliloti [Wang 1999]
- the membrane-bound phosphoglycerol transferase I transfers residues from membrane phosphatidylglycerol to nascent osmoregulated periplasmic glucan molecules; Escherichia coli [Lequette 2008]
- phosphatidylglycerol + (R)-alpha[(6-O-beta-D-glucopyranosyl-beta-D-glucopyranosyl)oxyl]benzeneacetonitrile -> sn-1,2-diacylglycerol + (R)-alpha[(6-O-beta-D-glucopyranosyl-beta-D-glucopyranosyl)oxyl]benzeneacetonitrile-6-phosphoglycerol (i.e. amygdalin); Escherichia coli [Jackson 1983]
- phosphatidylglycerol + beta-gentiobiose -> sn-1,2-diacylglycerol + beta-gentiobiose-6-phosphoglycerol; Escherichia coli [Jackson 1983]
- phosphatidylglycerol + beta-gentiobiose -> sn-1,2-diacylglycerol + beta-gentiobiose-6-phosphoglycerol (much less active as substrate than arbutin); Escherichia coli [Bohin 1984]
- phosphatidylglycerol + membrane-derived oligosaccharide D-glucose -> sn-1,2-diacylglycerol + beta-D-glucoside-6-phosphoglycerol; Escherichia coli [Galperin 2001]
- phosphatidylglycerol + membrane-derived oligosaccharide D-glucose -> sn-1,2-diacylglycerol + beta-D-glucoside-6-phosphoglycerol (1,2-beta- and 1,6-beta-linked glucose residues in membrane polysaccharides and in synthetic glucosides can act as acceptors); Escherichia coli [Jackson 1983]
- phosphatidylglycerol + membrane-derived oligosaccharide D-glucose -> sn-1,2-diacylglycerol + beta-D-glucoside-6-phosphoglycerol (the active site of the enzyme is on the periplasmic side of the cytoplasmic membrane); Escherichia coli [Lanfroy 1993]
- phosphatidylglycerol + membrane-derived oligosaccharide D-glucose -> sn-1,2-diacylglycerol + beta-D-glucoside-6-phosphoglycerol (the enzyme is specific for beta-glucosides); Escherichia coli [Jackson 1983]
- phosphatidylglycerol + o-nitrophenyl-beta-D-glucoside -> sn-1,2-diacylglycerol + o-nitrophenyl-beta-D-glucoside-6-phosphoglycerol; Escherichia coli [Jackson 1983]
- phosphatidylglycerol + octyl-beta-D-glucoside -> sn-1,2-diacylglycerol + octyl-beta-D-glucoside-6-phosphoglycerol; Escherichia coli [Jackson 1983]
- phosphatidylglycerol + p-hydroxyphenyl-beta-D-glucoside -> sn-1,2-diacylglycerol + p-hydroxyphenyl-beta-D-glucoside-6-phosphoglycerol (i.e. arbutin); Escherichia coli [Jackson 1983, Lanfroy 1993, Bohin 1984]
- phosphatidylglycerol + p-hydroxyphenyl-beta-D-glucoside -> sn-1,2-diacylglycerol + p-hydroxyphenyl-beta-D-glucoside-6-phosphoglycerol (the enzyme activity is not affected by the osmolarity of the medium); Escherichia coli [Bohin 1984]
- phosphatidylglycerol + p-nitrophenyl-beta-D-glucoside -> sn-1,2-diacylglycerol + p-nitrophenyl-beta-D-glucoside-6-phosphoglycerol; Escherichia coli [Jackson 1983]

Metals and ions:
- Ca2+ (divalent cation required, Ca2+ is less effective than Mn2+); Escherichia coli [Jackson 1983]
- Mg2+ (divalent cation required, less effective than Mn2+. At the optimal concentration, 0.5 mM, the activity is 67% of that observed with the same concentration of MnCl2); Escherichia coli [Jackson 1983]
- Mn2+ (divalent cation required, Mn2+ is the most effective); Escherichia coli [Jackson 1983]

Inhibitors (-):
- arbutin (at 5 mM, competitive to membrane-derived oligosaccharides); Escherichia coli [Jackson 1983]
- beta-gentiobiose (at 1-5 mM, competitive to membrane-derived oligosaccharides); Escherichia coli [Jackson 1983]
- EDTA (at 0.1 mM, for 1 h at 0ºC, activity is reduced to 40% of the control value. The activity is fully restored by addition of 0.5 mM MnCl2); Escherichia coli [Jackson 1983]

KM:
- 2-3 mM for arbutin (pH 4.5, 37ΒΊC); Escherichia coli [Bohin 1984]

Localisation:
- inner membrane (the active site is localized on the periplasmic face of the inner membrane); Escherichia coli [Jackson 1983, Bohin 1984]
- membrane (membrane-bound); Escherichia coli [Lequette 2008]

pH optimum:
- 8.9; Escherichia coli [Jackson 1983]

pH range:
- 7.8-9.7 (50% of optimal activity at pH 7.8 and pH 9.7); Escherichia coli [Jackson 1983]

Temperature optimum:
- 37 °C (assay at); Escherichia coli [Jackson 1983]

Cloning:
- expression in an enzyme defective Escherichia coli mutant strain; Escherichia coli [Lanfroy 1993]
- expression in an enzyme defective Sinorhizobium meliloti mutant strain; Sinorhizobium meliloti [Wang 1999]

Enzyme: EC 2.7.8.20: phosphatidylglycerol-membrane-oligosaccharide glycerophosphotransferase.
KEGG pathways: Glycerolipid metabolism
Protein:
- Escherichia coli [Lanfroy 1993, Galperin 2001]
- DF214, LIN205 and AB1133 strains; Escherichia coli [Jackson 1983]
- K12 strain CA198; Escherichia coli [Bohin 1984]
- Rhizobium meliloti; Sinorhizobium meliloti [Wang 1999]
- gene opgB; Escherichia coli [Lequette 2008]
Names used:
- membrane-bound phosphoglycerol transferase I; Escherichia coli [Lequette 2008]
- OPG; Escherichia coli [Lequette 2008]
- phosphoglycerol transferase I; Escherichia coli [Lequette 2008]

References:
[Jackson 1983] Jackson, B.J.; Kennedy, E.P. The biosynthesis of membrane-derived oligosaccharides. A membrane-bound phosphoglycerol transferase (1983), J. Biol. Chem., 258, 2394-2398.
[Lanfroy 1993] Lanfroy, E.; Bohin, J.P. Physical map location of the Escherichia coli gene encoding phosphoglycerol transferase I (1993), J. Bacteriol., 175, 5736-5737.
[Bohin 1984] Bohin, J.P.; Kennedy, E.P. Regulation of the synthesis of membrane-derived oligosaccharides in Escherichia coli. Assay of phosphoglycerol transferase I in vivo (1984), J. Biol. Chem., 259, 8388-8393.
[Galperin 2001] Galperin, M.Y.; Jedrzejas, M.J. Conserved core structure and active site residues in alkaline phosphatase superfamily enzymes (2001), Proteins, 45, 318-324.
[Wang 1999] Wang, P.; Ingram-Smith, C.; Hadley, J.A.; Miller, K.J. Cloning, sequencing, and characterization of the cgmB gene of Sinorhizobium meliloti involved in cyclic beta-glucan biosynthesis (1999), J. Bacteriol., 181, 4576-4583.
[Lequette 2008] Lequette, Y.; Lanfroy, E.; Cogez, V.; Bohin, J.P.; Lacroix, J.M. Biosynthesis of osmoregulated periplasmic glucans in Escherichia coli: the membrane-bound and the soluble periplasmic phosphoglycerol transferases are encoded by the same gene (2008), Microbiology, 154, 476-483.